Automatic matches of the figure's words to Homo sapiens gene names (unchecked): CAMP

Caption: G-protein signaling of CB1R. Classically, CB1R signaling is mediated by Gi/osignaling. CB1R is activated by ligand (green triangle), generating a conformational change that allows for heterotrimeric G-protein (α, β, and γ subunits) binding. The receptor then acts as a guanine nucleotide exchange factor (GEF), activating Gα by GDP-to-GTP exchange. This triggers the dissociation of Gα from Gβγ. Gαi/o inhibits adenylyl cyclase (AC), a membrane protein that catalyzes that conversion of ATP to cAMP+PPi, causing a decrease in cAMP levels and thus inhibiting the PKA phosphorylation pathway. Gβγ inhibits voltage gated Ca2+ channels (VGCCs) and activates G protein-coupled inwardly rectifying K+ channels (GIRKs).
Paper: Protein Interactors and Trafficking Pathways That Regulate the Cannabinoid Type 1 Receptor (CB1R). Alexandra Fletcher-Jones, et al. Front Mol Neurosci. 2020;13:108. PMC7304349, F2
Pathway figure: G-protein signaling of CB1R
